Association between microbiome and inflammation in the ocular surface of MGD
Sodium butyrate modulates ocular surface microbiome and attenuates inflammation of meibomian gland dysfunction in ApoE−/− mice. Qiankun Chen, et al. Microbiome. 2026;14(NA). PMC12822004, F9

Schematic diagram of the association between microbiome and inflammation in the ocular surface of MGD. Sodium butyrate may suppress the activation of the TLR4/NF-κB p65 signaling pathway through regulating the microbiome. This figure was created in BioRender (NO. AR28DA17XK). Note: MGD, meibomian gland dysfunction; CFS, corneal fluorescein staining

Automatic matches of the figure's words to Homo sapiens gene names (unchecked): TLR4, MYD88, IRAK1, TRAF6, CCL2, LCN2
Automatic matches of the figure's words to Mus musculus gene names (unchecked): Tlr4, Myd88, Irak1, Traf6, Ccl2, Lcn2
